docetaxel anhydrous
Type: chemical
Organism: Homo sapiens
Identifier: CHEBI:4672

Targets:
docetaxel anhydrous (chemical) down-regulates the activity of TUBA4A by chemical inhibition. PMID 23337758
docetaxel anhydrous (chemical) down-regulates the activity of TUBB1 by chemical inhibition. PMID 23337758